Organism: Homo sapiens
Source: DisGeNet, disease

Members (5):
CA9, HIF1A, LDHB, SLC2A1, STAT5A

Category: Noninfiltrating Intraductal Carcinoma